# MYO1E
Organism: Homo sapiens
Identifier: Q12965
Protein name: Unconventional myosin-Ie

Regulation collected from pathway and interaction resources:
DNM1 (Dynamin-1) activates MYO1E [SIGNOR; PMID 17257598]
SYNJ1 (Polyphosphatidylinositol phosphatase SYNJ1) activates MYO1E [Lit-BM-17, SIGNOR; PMID 17257598]
Signalling regulators without a cited paper, each inhibits MYO1E: AGO2 [Wang]
FOXP3 (Forkhead box protein P3) regulates transcription of MYO1E [HTRIdb; PMID 20554955]
TAL1 (T-cell acute lymphocytic leukemia protein 1) induces transcription of MYO1E [HTRI, HTRIdb, DoRothEA confidence D; PMID 20028976]

Intercellular roles and location: intracellular